# internexin neuronal intermediate filament protein, alpha
KEGG ortholog K07608
Symbol: NF66, INA

Functional classification
* KEGG Orthology (KO) > Brite Hierarchies > Protein families: signaling and cellular processes > Cytoskeleton proteins
* Cytoskeleton proteins > Eukaryotic cytoskeleton proteins > Intermediate filaments > Intermediate filaments > Type IV

Genes in model organisms
* Homo sapiens (human): INA
* Mus musculus (house mouse): Ina
* Rattus norvegicus (rat): Ina
* Danio rerio (zebrafish): inab, inaa

References
* Chan SO and Chiu FC. Cloning and developmental expression of human 66 kd neurofilament protein. Brain Res Mol Brain Res 29:177-84 (1995) PMID:7769995
